Participants:
- ADP [ADP(3−)] (outside): CHEBI:456216; formula C10H12N5O10P2, charge -3; SMILES Nc1ncnc2c1ncn2[C@@H]1O[C@H](COP(=O)([O-])OP(=O)([O-])[O-])[C@@H](O)[C@H]1O
- CoA [coenzyme A(4−)] (inside): CHEBI:57287; formula C21H32N7O16P3S, charge -4; SMILES CC(C)(COP(=O)([O-])OP(=O)([O-])OC[C@H]1O[C@@H](n2cnc3c(N)ncnc32)[C@H](O)[C@@H]1OP(=O)([O-])[O-])[C@@H](O)C(=O)NCCC(=O)NCCS
- ADP [ADP(3−)] (inside): CHEBI:456216; formula C10H12N5O10P2, charge -3; SMILES Nc1ncnc2c1ncn2[C@@H]1O[C@H](COP(=O)([O-])OP(=O)([O-])[O-])[C@@H](O)[C@H]1O
- CoA [coenzyme A(4−)] (outside): CHEBI:57287; formula C21H32N7O16P3S, charge -4; SMILES CC(C)(COP(=O)([O-])OP(=O)([O-])OC[C@H]1O[C@@H](n2cnc3c(N)ncnc32)[C@H](O)[C@@H]1OP(=O)([O-])[O-])[C@@H](O)C(=O)NCCC(=O)NCCS
Reaction SMILES (left to right): NC1=NC=NC2=C1N=CN2[C@@H]1O[C@H](COP(=O)([O-])OP(=O)([O-])[O-])[C@@H](O)[C@H]1O.CC(C)(COP(=O)([O-])OP(=O)([O-])OC[C@H]1O[C@@H](N2C=NC3=C2N=CN=C3N)[C@H](O)[C@@H]1OP(=O)([O-])[O-])[C@@H](O)C(=O)NCCC(=O)NCCS>>NC1=NC=NC2=C1N=CN2[C@@H]1O[C@H](COP(=O)([O-])OP(=O)([O-])[O-])[C@@H](O)[C@H]1O.CC(C)(COP(=O)([O-])OP(=O)([O-])OC[C@H]1O[C@@H](N2C=NC3=C2N=CN=C3N)[C@H](O)[C@@H]1OP(=O)([O-])[O-])[C@@H](O)C(=O)NCCC(=O)NCCS
Status: approved, transport across a membrane, chemically balanced.

Enzymes curated in Swiss-Prot (15 proteins, 9 organisms):
- Homo sapiens (Human): SLC25A17, Peroxisomal membrane protein PMP34 (O43808; experimental; PMID:22185573); SLC25A16, Mitochondrial coenzyme A transporter SLC25A16 (P16260; by similarity); SLC25A42, Mitochondrial coenzyme A transporter SLC25A42 (Q86VD7; experimental; PMID:19429682)
- Bos taurus (Bovine): SLC25A16, Mitochondrial coenzyme A transporter SLC25A16 (Q01888; by similarity)
- Danio rerio (Zebrafish) (Brachydanio rerio): slc25a42, Mitochondrial coenzyme A transporter SLC25A42 (Q0P483; by similarity)
- Dictyostelium discoideum (Social amoeba): mcfP, Mitochondrial coenzyme A transporter mcfP (Q54DU1; by similarity); mcfR, Mitochondrial coenzyme A transporter mcfR (Q54QI8; by similarity)
- Mus musculus (Mouse): Slc25a17, Peroxisomal membrane protein PMP34 (O70579; by similarity); Slc25a16, Mitochondrial coenzyme A transporter SLC25A16 (Q8C0K5; by similarity); Slc25a42, Mitochondrial coenzyme A transporter SLC25A42 (Q8R0Y8; by similarity)
- Rattus norvegicus (Rat): Slc25a42, Mitochondrial coenzyme A transporter SLC25A42 (P0C546; by similarity); Slc25a16, Mitochondrial coenzyme A transporter SLC25A16 (P16261; by similarity)
- Saccharomyces cerevisiae (strain ATCC 204508 / S288c) (Baker's yeast): LEU5, Mitochondrial coenzyme A transporter LEU5 (P38702; by similarity)
- Xenopus laevis (African clawed frog): slc25a42, Mitochondrial coenzyme A transporter SLC25A42 (Q5PQ27; by similarity)
- Xenopus tropicalis (Western clawed frog) (Silurana tropicalis): slc25a42, Mitochondrial coenzyme A transporter SLC25A42 (Q05AQ3; by similarity)

Literature: PMID:19429682, PMID:22185573

These participants make up RHEA:72839: ADP(out) + CoA(in) = ADP(in) + CoA(out)
Cross-references: Reactome R-HSA-9837333.1
Comment: According to PMID:19429682 and PMID:22185573, it is not clear if the antiporter activity is affected by the membrane potential or by the proton electrochemical gradient.
